Left side:
- 26-hydroxyhexacosanoate: CHEBI:76305; formula C26H51O3, charge -1; SMILES O=C([O-])CCCCCCCCCCCCCCCCCCCCCCCCCO
- NAD(+) [NAD(1−)]: CHEBI:57540; formula C21H26N7O14P2, charge -1; SMILES NC(=O)c1ccc[n+]([C@@H]2O[C@H](COP(=O)([O-])OP(=O)([O-])OC[C@H]3O[C@@H](n4cnc5c(N)ncnc54)[C@H](O)[C@@H]3O)[C@@H](O)[C@H]2O)c1
Right side:
- 26-oxohexacosanoate: CHEBI:76311; formula C26H49O3, charge -1; SMILES O=CCCCCCCCCCCCCCCCCCCCCCCCCC(=O)[O-]
- NADH [NADH(2−)]: CHEBI:57945; formula C21H27N7O14P2, charge -2; SMILES NC(=O)C1=CN([C@@H]2O[C@H](COP(=O)([O-])OP(=O)([O-])OC[C@H]3O[C@@H](n4cnc5c(N)ncnc54)[C@H](O)[C@@H]3O)[C@@H](O)[C@H]2O)C=CC1
- H(+) [hydron]: CHEBI:15378; formula H, charge 1; SMILES [H+]
Reaction SMILES (left to right): O=C([O-])CCCCCCCCCCCCCCCCCCCCCCCCCO.NC(=O)C1=CC=C[N+]([C@@H]2O[C@H](COP(=O)([O-])OP(=O)([O-])OC[C@H]3O[C@@H](N4C=NC5=C4N=CN=C5N)[C@H](O)[C@@H]3O)[C@@H](O)[C@H]2O)=C1>>O=CCCCCCCCCCCCCCCCCCCCCCCCCC(=O)[O-].NC(=O)C1=CN([C@@H]2O[C@H](COP(=O)([O-])OP(=O)([O-])OC[C@H]3O[C@@H](N4C=NC5=C4N=CN=C5N)[C@H](O)[C@@H]3O)[C@@H](O)[C@H]2O)C=CC1.[H+]
Status: approved, chemically balanced.

Literature: PMID:18182499

These participants make up RHEA:40091: 26-hydroxyhexacosanoate + NAD(+) = 26-oxohexacosanoate + NADH + H(+)
Specific form of: an omega-hydroxy fatty acid + NAD(+) = an omega-oxo fatty acid + NADH + H(+) (RHEA:39035)
